Left side:
- alpha-D-Man-(1->3)-[alpha-D-Man-(1->6)]-beta-D-Man-(1->4)-D-GlcNAc [N-[(3R,4R,5S,6R)-5-[(2S,3S,4S,5R,6R)-3,5-Dihydroxy-4-[(2S,3S,4S,5S,6R)-3,4,5-trihydroxy-6-(hydroxymethyl)oxan-2-yl]oxy-6-[[(2S,3S,4S,5S,6R)-3,4,5-trihydroxy-6-(hydroxymethyl)oxan-2-yl]oxymethyl]oxan-2-yl]oxy-2,4-dihydroxy-6-(hydroxymethyl)oxan-3-yl]acetamide]: CHEBI:154381; formula C26H45NO21, charge 0; SMILES CC(=O)N[C@H]1C(O)O[C@H](CO)[C@@H](O[C@@H]2O[C@H](CO[C@H]3O[C@H](CO)[C@@H](O)[C@H](O)[C@@H]3O)[C@@H](O)[C@H](O[C@H]3O[C@H](CO)[C@@H](O)[C@H](O)[C@@H]3O)[C@@H]2O)[C@@H]1O
- H2O [water]: CHEBI:15377; formula H2O, charge 0; SMILES O
Right side:
- alpha-D-Man-(1->6)-beta-D-Man-(1->4)-D-GlcNAc [α-D-Manp-(1→6)-β-D-Manp-(1→4)-D-GlcpNAc]: CHEBI:149168; formula C20H35NO16, charge 0; SMILES CC(=O)N[C@H]1C(O)O[C@H](CO)[C@@H](O[C@@H]2O[C@H](CO[C@H]3O[C@H](CO)[C@@H](O)[C@H](O)[C@@H]3O)[C@@H](O)[C@H](O)[C@@H]2O)[C@@H]1O
- D-mannose [D-mannopyranose]: CHEBI:4208; formula C6H12O6, charge 0; SMILES OC[C@H]1OC(O)[C@@H](O)[C@@H](O)[C@@H]1O
Reaction SMILES (left to right): CC(=O)N[C@H]1C(O)O[C@H](CO)[C@@H](O[C@@H]2O[C@H](CO[C@H]3O[C@H](CO)[C@@H](O)[C@H](O)[C@@H]3O)[C@@H](O)[C@H](O[C@H]3O[C@H](CO)[C@@H](O)[C@H](O)[C@@H]3O)[C@@H]2O)[C@@H]1O.[H]O[H]>>CC(=O)N[C@H]1C(O)O[C@H](CO)[C@@H](O[C@@H]2O[C@H](CO[C@H]3O[C@H](CO)[C@@H](O)[C@H](O)[C@@H]3O)[C@@H](O)[C@H](O)[C@@H]2O)[C@@H]1O.OC[C@H]1OC(O)[C@@H](O)[C@@H](O)[C@@H]1O
Status: approved, chemically balanced.

Enzymes curated in Swiss-Prot (6 proteins, 6 organisms):
- Homo sapiens (Human): MAN2B1, Lysosomal alpha-mannosidase (O00754; physiological direction left-to-right; experimental; PMID:16115860)
- Bos taurus (Bovine): MAN2B1, Lysosomal alpha-mannosidase (Q29451; physiological direction left-to-right; by similarity)
- Cavia porcellus (Guinea pig): MAN2B1, Lysosomal alpha-mannosidase (Q8VHC8; physiological direction left-to-right; by similarity)
- Felis catus (Cat) (Felis silvestris catus): MAN2B1, Lysosomal alpha-mannosidase (O46432; physiological direction left-to-right; by similarity)
- Macaca fascicularis (Crab-eating macaque) (Cynomolgus monkey): MAN2B1, Lysosomal alpha-mannosidase (Q60HE9; physiological direction left-to-right; by similarity)
- Mus musculus (Mouse): Man2b1, Lysosomal alpha-mannosidase (O09159; physiological direction left-to-right; by similarity)

Literature: PMID:16115860

These participants make up RHEA:84975: alpha-D-Man-(1->3)-[alpha-D-Man-(1->6)]-beta-D-Man-(1->4)-D-GlcNAc + H2O = alpha-D-Man-(1->6)-beta-D-Man-(1->4)-D-GlcNAc + D-mannose
